SynGO synapse annotation of Penk
GO-CAM causal activity model. Organism: Rattus norvegicus.
Rationale: The paper describes a negative signaling pathway induced by Met-enkephalin, a peptide that binds to the Mu-type opioid-receptor and is produced by the cleavage of Proenkephalin-A and stored in synaptic LDCVs (see CC annotation 963). The paper characterizes the dopamine-induced release of the LH-releasing hormone (LHRH) in the postal MBH (a hypothalamic subcompartment). Figure 1 presents an experiment, where the release of LHRH is monitored, with and without the addition of external Dopamine or external Met- enkephalin. The addition of Dopamine increases LHRH release, while the addition of Met- enkephalin has no effect. The combined addition of Dopamine and Met- enkephalin inhibits the Dopamine-dependent augmentation of LHRH release. In Figure 2, Naloxone, an Opioid receptor antagonist, is added in parallel to Met- enkephalin and dopamine, and the effect of Met- enkephalin on Dopamine-dependent augmentation of LHRH release is blocked, indicating that the effect is via opioid receptors. Since Met- enkephalin by itself does not negatively interfere with LHRH release, a possible interpretation of these observations is that Met- enkephalin signaling negatively interferes with the effect of Dopamine-mediated signaling. 23/8/2017 Pim - Authors state in the Intro "Dopamine (DA) has been found to simulate the release of LHRH from ... a synaptosomal fraction of the MBH (Bennett et al., Nature 257, 323 (1975))" This shows that the dopamine (exogenously applied in the primary paper) is released from synapses. We can file the data in this paper under 'synaptic signaling'.. Experimental description: * there is no specified species, the peptide was purchased from 'Endolabs', which does not seem to exist anymore. The sequence of the peptide would be identical whether rat, mouse or human sequences are used.
Gene products: Penk

Annotated activities:
1. activity of Penk [over expression analysis, radioimmunoassay: PMID 355888]
   part of: synaptic signaling via neuropeptide (occurs in hypothalamus) [PMID 355888]